SEED subsystem: Auxin biosynthesis

Plants and some plant-associated bacteria.
Functions ,which are missing in Arabidopsis-no sequences,
tryptophan monooxygenase-only bacterial sequences, no close homologs in Arabidopsis.
Most o plant genome do miss most of functions (incomplete genomes?)

Bartel B.
Abstract AUXIN BIOSYNTHESIS.
Annu Rev Plant Physiol Plant Mol Biol. 1997 Jun;48:51-66.
PMID: 15012256 [PubMed - as supplied by publisher]
Costacurta A, Vanderleyden J. Related Articles, Links
Abstract Synthesis of phytohormones by plant-associated bacteria.
Crit Rev Microbiol. 1995;21(1):1-18. Review.

Literature:
AUXIN BIOSYNTHESIS. Bartel B Annual review of plant physiology and plant molecular biology 1997 Jun, PMID 15012256